Dichloralphenazone Drug Metabolism (SMP0130632)

Organism: Homo sapiens
Category: Metabolite Pathway / Metabolic

Description:
Dichloralphenazone is a drug that is not metabolized by the human body as determined by current research and biotransformer analysis. Dichloralphenazone passes through the liver and is then excreted from the body mainly through the kidney.

Proteins:
Solute carrier organic anion transporter family member 1B1 (SLCO1B1, Q9Y6L6)

Compounds and other labels in the diagram:
Liver

References:
PMID 29126136, PMID 10358072, PMID 10601278, PMID 10644574